Glycan: (GlcNAc)2 (Man)4 (PP-Dol)1
KEGG glycan G10526

Properties:
  Mass: 1055 (PP-Dol)
  Composition: (GlcNAc)2 (Man)4 (PP-Dol)1

Pathways:
  N-Glycan biosynthesis (map00510)
  Metabolic pathways (map01100)

Modules:
  N-glycan precursor biosynthesis (M00055)

Cross-references:
  CCSD
  GlyTouCan: G35257SQ
  JCGGDB: JCGG-STR000131
